Pathway figure: Posttranscriptional Gac-Rsm cascade of Pseudomonas protegens strain CHA0: An archetypal signal transduction pathway of Gamma-proteobacteria controlling the activity of CsrA proteins with molecular mimic sRNAs
Paper: Comparative Genomics and Evolutionary Analysis of RNA-Binding Proteins of the CsrA Family in the Genus Pseudomonas. Patricio Martín Sobrero, et al. Front Mol Biosci. 2020;7:127. PMC7366521, Figure 5

Caption: The posttranscriptional Gac-Rsm cascade of Pseudomonas protegens strain CHA0: An archetypal signal transduction pathway of γ-proteobacteria controlling the activity of CsrA proteins with molecular mimic sRNAs. (A) In strain CHA0, the GacS-GacA TCS responds to uncharacterized autoinducing signals, and promotes translation of various mRNAs involved in exoproduct formation and control of plant root pathogens (antibiotics, lipopeptides, extracellular lytic enzymes), by relieving the translational blockage caused by the two CsrA homologs RsmA and RsmE. This is achieved by activating transcription of rsmX, rsmY and rsmZ genes, thereby increasing the intracellular abundance of the three sponge RNAs RsmX, RsmY and RsmZ, that sequester RsmA and RsmE. Two accessory orphan sensor kinases, RetS and LadS, modulate the activity of GacS. (B) Schematic linear representation of the Gac-Rsm regulatory pathway of P. protegens strain CHA0. The biosynthesis of a diffusible signal compound is also under the control of the cascade, as a number of other phenotypes contributing to the antifungal ability of this strain, and it represents a positive feedback input for the pathway. This diagram, as well as the scheme in (A), is simplified and omits modulatory aspects like the requirement of RsmA/E proteins for a proper expression of rsmX/Y/Z genes (Valverde et al., ; Kay et al., ). The number of components in the posttranscriptional module formed by Rsm proteins and Rsm sRNAs, as well as the nature of the target mRNAs, vary between different species (see , ).
